Possible Homo sapiens genes, matched automatically to the figure's text: EIF4E, MTOR, PTEN, PDK1, BAD, BAX

Caption: Schematic diagram depicting the effect of TMJ-12 on the PI3K/AKT signaling pathway leading to the induction of apoptosis and cell cycle arrest in BPH-1 cells
Paper: Incaspitolide A extracted from Carpesium cernuum induces apoptosis in vitro via the PI3K/AKT pathway in benign prostatic hyperplasia. Xiaoyue Chen, et al. Biosci Rep. 2021 Jun 25;41(6):BSR20210477. PMC8220449, F7
Pathway figure: Schematic diagram depicting the effect of TMJ-12 on the PI3K/AKT signaling pathway leading to the induction of apoptosis and cell cycle arrest in BPH-1 cells
